Reaction: 2 reduced [adrenodoxin] + 3-dehydro-2,22-dideoxyecdysone + O2 = 2 oxidized [adrenodoxin] + 3-dehydro-2-deoxyecdysone + H2O
Not balanced or not checked.
Compounds:
- reduced [adrenodoxin] (MNXM1091352; rheaG:9998)
- 3-dehydro-2,22-dideoxyecdysone (MNXM6664; chebi:80533), C27H42O4, charge 0, SMILES C[C@H](CCCC(C)(C)O)[C@H]1CC[C@@]2(O)C3=CC(=O)[C@@H]4CC(=O)CC[C@]4(C)[C@H]3CC[C@]12C
- O2 (MNXM735438; chebi:15379), O2, charge 0, SMILES O=O
- oxidized [adrenodoxin] (MNXM1091353; rheaG:9999)
- 3-dehydro-2-deoxyecdysone (MNXM6790; chebi:80532), C27H42O5, charge 0, SMILES C[C@H]([C@H](O)CCC(C)(C)O)[C@H]1CC[C@@]2(O)C3=CC(=O)[C@@H]4CC(=O)CC[C@]4(C)[C@H]3CC[C@]12C
- H2O (WATER; mnx:WATER), H2O, charge 0, SMILES [H]O[H]

The same reaction in each source database:
- Rhea: 3-dehydro-2,22-dideoxyecdysone + 2 reduced [adrenodoxin] + O2 + 2 H(+) = 3-dehydro-2-deoxyecdysone + 2 oxidized [adrenodoxin] + H2O

Names: 3-dehydro-2,22-dideoxyecdysone 22-hydroxylase
EC numbers: 1.14.15.44 (3-dehydro-2,22-dideoxyecdysone 22-hydroxylase)
Source identifiers: Rhea 83295
MetaNetX MNXR203699
